# Menadione sodium bisulfite (INN)
KEGG drug D08177
Also called: Menadione sodium sulfonate; K-50 (TN)

[Properties]
  Formula: C11H9O5S. Na
  Exact mass: 276.0068
  Mol weight: 276.24

[Efficacy]
  Hemostatic, Supplement (vitamin K)

[Class]
  Blood modifier agent
  DG02016  Hemostatics
  DG02014  Blood coagulation accelerant
  DG01603  Vitamin K

[Classification]
  Anatomical Therapeutic Chemical (ATC) classification > B BLOOD AND BLOOD FORMING ORGANS > B02 ANTIHEMORRHAGICS > B02B VITAMIN K AND OTHER HEMOSTATICS > B02BA Vitamin K > B02BA02 Menadione
  Drug groups > Blood modifier agent > DG02016  Hemostatics > DG02014  Blood coagulation accelerant > DG01603  Vitamin K > DG00166  Menadione

[Comment]
  Same as: C18378
  ATC code: B02BA02
  Chemical structure group: DG00166

[Cross-references]
  CAS: 130-37-0
  PubChem: 96024867
  LigandBox: D08177
  NIKKAJI: J5.433J
